Organism: Xenopus laevis
Source: iPTMnet
Note: the organism is that of the substrates

Substrates (phosphorylation sites) (2):
- mef2a.L (myocyte enhancer factor 2A L homeolog): S386 (UniProt); T343 (UniProt); PMID 17785444
- stat3.L (signal transducer and activator of transcription 3 gene 1 L homeolog): S728 (UniProt); PMID 15004007

Enzyme: NLK
